# DSEL
Organism: Homo sapiens
Identifier: Q8IZU8
Protein name: Dermatan-sulfate epimerase-like protein

Regulation collected from pathway and interaction resources:
1. AR (Androgen receptor) regulates transcription of DSEL [HTRIdb; PMID 20610535]

Intercellular roles and location: intracellular, transmembrane